The SV40 Virus Viroporin VP2 (SV40 VP2) Family (TC 1.A.83)
==========================================================

Transporter Classification Database family. Class 1: Channels/Pores; subclass 1.A: α-Type Channels.

For nonenveloped viruses such as Simian Virus 40, the mechanism used to translocate viral components across membranes involves viroporins. The minor structural proteins, VP2 and VP3, which are products of the same gene and differ in that VP2 has 118 aas at the N-terminus that are lacking in VP3, apparently act as membrane proteins during infection. Giorda et al. (2012) purified VP2 and VP3, and both were found to form pores in host cell membranes. To identify possible membrane domains, individual hydrophobic domains from VP2 and VP3 were expressed in a model protein and tested for their ability to integrate into membranes. Several domains from the late proteins supported endoplasmic reticulum membrane insertion as transmembrane domains. Mutations in VP2 and VP3 were engineered that inhibited membrane insertion and pore formation. When these mutations were introduced into the viral genome, viral propagation was inhibited. Thus, the viroporin activities of VP2 and VP3 were inhibited by targeted disruptions of individual hydrophobic domains, and the loss of membrane disruption activity impaired viral infection (Giorda et al. 2012).